# HPV E7 to p27-cell cycle G1/S
KEGG network element N00360, Homo sapiens
Type: Pathogen

Definition
E7 -> (CCNE+CDK2) -> RB1 // E2F

Steps
1) E7 (Alphapapillomavirus protein E7) activates (CCNE+CDK2) ((CCNE1, CCNE2)+CDK2).
2) (CCNE+CDK2) acts upstream of RB1.
3) RB1 has lost its interaction with E2F (E2F1, E2F2, E2F3).

Perturbants
K21809 (E7)  E7; HPV protein E7

Genes
CCNE1; cyclin E1 (GeneID 898)
CCNE2; cyclin E2 (GeneID 9134)
CDK2; cyclin dependent kinase 2 (GeneID 1017)
RB1; RB transcriptional corepressor 1 (GeneID 5925)
E2F1; E2F transcription factor 1 (GeneID 1869)
E2F2; E2F transcription factor 2 (GeneID 1870)
E2F3; E2F transcription factor 3 (GeneID 1871)

Network maps
Human papillomavirus (HPV) (nt06166)

Pathways
Human papillomavirus infection (hsa05165)

Diseases
Cervical cancer (H00030)

References
Boshoff C and Weiss R. AIDS-related malignancies. Nat Rev Cancer 2:373-82 (2002) doi:10.1038/nrc797
Lehoux M et al. Molecular mechanisms of human papillomavirus-induced carcinogenesis. Public Health Genomics 12:268-80 (2009) doi:10.1159/000214918
